Lipoprotein biosynthesis (diacylglyceryl transfer) in Streptococcus suis (strain 05ZYH33)

Class: Protein modification

Member: Phosphatidylglycerol--prolipoprotein diacylglyceryl transferase, gene lgt (SSU05_1605), UniProt A4VWT2, EC 2.5.1.145
  L-cysteinyl-[prolipoprotein] + a 1,2-diacyl-sn-glycero-3-phospho-(1'-sn-glycerol) = an S-1,2-diacyl-sn-glyceryl-L-cysteinyl-[prolipoprotein] + sn-glycerol 1-phosphate + H(+) [RHEA:56712]
  Location: Cell membrane; Multi-pass membrane protein
  Evidence for the pathway: by sequence model
